Glycine biosynthesis in Stenotrophomonas maltophilia (strain R551-3)

Class: Amino-acid biosynthesis

Sub-pathway: glycine from L-serine
Step 1 of 1: Serine hydroxymethyltransferase, gene glyA (Smal_0573), UniProt B4SJB0, EC 2.1.2.1
  (6R)-5,10-methylene-5,6,7,8-tetrahydrofolate + glycine + H2O = (6S)-5,6,7,8-tetrahydrofolate + L-serine [RHEA:15481]
  Cofactors: pyridoxal 5'-phosphate
  Location: Cytoplasm
  Function: Catalyzes the reversible interconversion of serine and glycine with tetrahydrofolate (THF) serving as the one-carbon carrier. This reaction serves as the major source of one-carbon groups required for the biosynthesis of purines, thymidylate, methionine, and other important biomolecules. Also exhibits THF-independent aldolase activity toward beta-hydroxyamino acids, producing glycine and aldehydes, via a retro-aldol mechanism.
  Evidence for the pathway: by sequence model
